Curated chemical-gene interactions, Comparative Toxicogenomics Database (part 5 of 6)
Organism: Homo sapiens

- the compound promotes the reaction [Fluorouracil results in decreased cell cycle], in Colon, Cell Line, Tumor (PMID 18075305)
- [the compound results in decreased activity of [MTOR protein binds to RPTOR protein binds to MLST8 protein]] which results in decreased cell cycle, in Fibroblasts, Cells, Cultured (PMID 19505958)
- [the compound results in decreased activity of MTOR protein] which results in decreased cell cycle, in Bone and Bones, Cell Line, Tumor (PMID 14673156)
- the compound results in decreased cell cycle, in Mammary Glands, Human, Cell Line, Tumor (PMID 15753396, 17700525)
- the compound results in decreased cell cycle, in Myeloid Cells, Cell Line, Tumor (PMID 17121904, 19698219)
- the compound results in decreased cell cycle, in Prostate, Cell Line, Tumor (PMID 21528311)
- the compound results in decreased cell cycle, in T-Lymphocytes, Cell Line (PMID 10373522)
- the compound results in decreased cell cycle, in T-Lymphocytes (PMID 8419408)
- the compound results in decreased cell cycle, in B-Lymphocytes, Tumor Cells, Cultured (PMID 12393642)
- the compound results in decreased cell cycle, in Cell Line, Tumor (PMID 12543789)
- the compound results in decreased cell cycle, in Jurkat Cells (PMID 12565877)
- the compound results in decreased cell cycle, in Neurons, Cell Line, Tumor (PMID 12569580)
- the compound results in decreased cell cycle, in Bone and Bones, Cell Line, Tumor (PMID 14673156)
- the compound results in decreased cell cycle, in B-Lymphocytes, Cell Line, Tumor (PMID 16856892)
- the compound results in decreased cell cycle, in Endometrium, Cell Line, Tumor (PMID 12939469)
- the compound results in decreased cell cycle, in Kidney, Epithelial Cells, Cells, Cultured (PMID 15882288)
- Arsenic Trioxide promotes the reaction [the compound results in increased cell death], in Breast, Cell Line, Tumor (PMID 24392034)
- CSF2 protein inhibits the reaction [the compound results in increased cell death], in Monocytes (PMID 16686757)
- IL1B protein inhibits the reaction [the compound results in increased cell death], in Monocytes (PMID 16686757)
- IL3 protein inhibits the reaction [the compound results in increased cell death], in Monocytes (PMID 16686757)
- Lipopolysaccharides inhibits the reaction [the compound results in increased cell death], in Monocytes (PMID 16686757)
- [Lipopolysaccharides results in increased secretion of CSF2 protein] inhibits the reaction [the compound results in increased cell death], in Monocytes (PMID 16686757)
- the compound affects the reaction [bafilomycin A1 results in increased cell death], in Urinary Bladder, Cell Line, Tumor (PMID 26853465)
- the compound affects the reaction [[CYP2E1 protein affects the susceptibility to Ethanol] which affects cell death], in Hep G2 Cells (PMID 33017621)
- the compound affects the reaction [FXN protein affects the reaction [[CYP2E1 protein affects the susceptibility to Ethanol] which affects cell death]], in Hep G2 Cells (PMID 33017621)
- [the compound co-treated with Cisplatin] results in increased cell death, in Pleura, Epithelial Cells, Cell Line, Tumor (PMID 19853261)
- the compound inhibits the reaction [bafilomycin A1 results in increased cell death], in Urinary Bladder, Cell Line, Tumor (PMID 26853465)
- the compound inhibits the reaction [benzyloxycarbonyl-valyl-alanyl-aspartic acid results in increased cell death], in U937 Cells (PMID 18253089)
- the compound inhibits the reaction [dihydrocapsaicin results in increased cell death], in Lung, Cell Line (PMID 20417273)
- the compound inhibits the reaction [Glycochenodeoxycholic Acid results in increased cell death], in Liver, Cell Line (PMID 32439580)
- the compound inhibits the reaction [TNF protein results in increased cell death], in Adrenal Glands, Cell Line, Tumor (PMID 19151764)
- the compound promotes the reaction [Arsenic Trioxide results in increased cell death], in Breast, Cell Line, Tumor (PMID 24392034)
- the compound promotes the reaction [Patulin results in increased cell death], in Hep G2 Cells (PMID 29604266)
- the compound promotes the reaction [Resveratrol results in increased cell death], in Neuroglia, Cell Line, Tumor (PMID 19827268)
- the compound results in increased cell death, in Monocytes (PMID 16686757)
- the compound results in increased cell death, in Aorta, Endothelial Cells, Cells, Cultured (PMID 16796720)
- the compound results in increased cell death, in Macrophages, Cells, Cultured (PMID 16796720)
- the compound results in increased cell death, in Breast (PMID 20682991)
- the compound results in increased cell death, in Breast, Cell Line, Tumor (PMID 24392034)
- [TNF protein co-treated with IFNG protein] inhibits the reaction [the compound results in increased cell death], in Monocytes (PMID 16686757)
- the compound results in decreased cell differentiation, in Osteoclasts (PMID 17121904)
- the compound results in decreased cell differentiation, in Endothelial Cells, Stem Cells, Cells, Cultured (PMID 16455087)
- the compound results in increased cell differentiation, in Muscle, Smooth, Vascular, Cells, Cultured (PMID 17908691)
- the compound results in increased cell differentiation, in T-Lymphocytes, Regulatory, Cells, Cultured (PMID 20844194)
- [tanespimycin co-treated with the compound] results in decreased cell differentiation, in Osteoclasts (PMID 17121904)
- [TGFB1 protein modified form co-treated with the compound] results in increased cell differentiation, in T-Lymphocytes, Regulatory (PMID 20844194)
- the compound results in decreased cell growth, in Pancreas, Cell Line, Tumor (PMID 37290678)
- [SLC31A1 protein co-treated with the compound] results in decreased cell growth, in Pancreas, Cell Line, Tumor (PMID 37290678)
- the compound inhibits the reaction [Acrolein results in decreased cell migration], in Human Umbilical Vein Endothelial Cells (PMID 30205151)
- [2-(4-morpholinyl)-8-phenyl-4H-1-benzopyran-4-one results in increased susceptibility to the compound] which results in decreased cell population proliferation, in Uvea, Cell Line, Tumor (PMID 19661225)
- [2-morpholin-4-yl-6-thianthren-1-yl-pyran-4-one co-treated with the compound] results in decreased cell population proliferation, in Mammary Glands, Human, Cell Line, Tumor (PMID 20053781)
- [2-morpholin-4-yl-6-thianthren-1-yl-pyran-4-one co-treated with the compound] results in decreased cell population proliferation, in Prostate, Cell Line, Tumor (PMID 20053781)
- 3-methyladenine inhibits the reaction [the compound results in decreased cell population proliferation], in Aorta, Endothelial Cells, Cells, Cultured (PMID 19815708)
- [7-hydroxystaurosporine co-treated with the compound] results in decreased cell population proliferation, in B-Lymphocytes, Cell Line, Tumor (PMID 19223503)
- CCND1 protein inhibits the reaction [the compound results in decreased cell population proliferation], in Mammary Glands, Human, Cell Line, Tumor (PMID 15753396)
- [Cisplatin co-treated with the compound] results in decreased cell population proliferation, in Cervix Uteri, Cell Line, Tumor (PMID 18058806)
- Dasatinib promotes the reaction [the compound results in decreased cell population proliferation], in T-Lymphocytes, Cells, Cultured (PMID 17962511)
- Fluorouracil promotes the reaction [the compound results in decreased cell population proliferation], in Stomach, Cell Line, Tumor (PMID 19764996)
- [(+)-JQ1 compound co-treated with the compound] results in decreased cell population proliferation, in Bone and Bones, Cell Line, Tumor (PMID 25307878)
- (+)-JQ1 compound promotes the reaction [the compound results in decreased cell population proliferation], in Bone and Bones, Cell Line, Tumor (PMID 25307878)
- palbociclib promotes the reaction [the compound results in decreased cell population proliferation], in Pancreas, Neuroendocrine Cells, Cell Line, Tumor (PMID 22761470)
- PRKCH protein inhibits the reaction [the compound results in decreased cell population proliferation], in Neuroglia, Cell Line, Tumor (PMID 16832347)
- PTEN protein inhibits the reaction [the compound results in decreased cell population proliferation], in Neuroglia, Cell Line, Tumor (PMID 19625624)
- S 1 (combination) promotes the reaction [the compound results in decreased cell population proliferation] (PMID 19764996)
- [the compound co-treated with 2-(4-morpholinyl)-8-phenyl-4H-1-benzopyran-4-one] results in decreased cell population proliferation, in T-Lymphocytes, Cells, Cultured (PMID 15778701)
- [the compound co-treated with Arsenic Trioxide] results in decreased cell population proliferation, in HL-60 Cells (PMID 25758096)
- [the compound co-treated with Cisplatin] results in decreased cell population proliferation, in Pleura, Epithelial Cells, Tumor Cells, Cultured (PMID 19853261)
- [the compound co-treated with Cisplatin] results in decreased cell population proliferation, in HeLa Cells (PMID 26201060)
- [the compound co-treated with Cisplatin] results in decreased cell population proliferation, in Cervix Uteri, Cell Line, Tumor (PMID 26201060)
- [the compound co-treated with Oxaliplatin] results in decreased cell population proliferation, in Stomach, Cell Line, Tumor (PMID 19764996)
- [the compound co-treated with Paclitaxel] results in decreased cell population proliferation, in Stomach, Cell Line, Tumor (PMID 19764996)
- [the compound co-treated with Sorafenib] results in decreased cell population proliferation, in Cell Line, Tumor (PMID 16255777)
- the compound inhibits the reaction [afimoxifene results in increased cell population proliferation], in Mammary Glands, Human, Cell Line, Tumor (PMID 19016759)
- the compound inhibits the reaction [[CD28 protein co-treated with Tetradecanoylphorbol Acetate] results in increased cell population proliferation], in T-Lymphocytes (PMID 1705513)
- the compound inhibits the reaction [IL2 protein results in increased cell population proliferation], in T-Lymphocytes, Cell Line, Tumor (PMID 15778701)
- the compound inhibits the reaction [Ionomycin results in increased cell population proliferation], in Blood, Leukocytes, Mononuclear (PMID 8586487)
- the compound inhibits the reaction [[PDGFB protein binds to PDGFB protein] which results in increased cell population proliferation], in Aorta, Muscle, Smooth, Vascular, Cells, Cultured (PMID 18853254)
- the compound inhibits the reaction [[Tetradecanoylphorbol Acetate co-treated with Ionomycin] results in increased cell population proliferation], in T-Lymphocytes, Cells, Cultured (PMID 10528133)
- the compound inhibits the reaction [Tetradecanoylphorbol Acetate results in increased cell population proliferation], in Blood, Leukocytes, Mononuclear (PMID 8586487)
- the compound promotes the reaction [2-phenyl-4-oxohydroquinoline analog results in decreased cell population proliferation], in Prostate, Cell Line, Tumor (PMID 27769712)
- the compound promotes the reaction [Arsenic Trioxide results in decreased cell population proliferation], in U937 Cells (PMID 25758096)
- the compound promotes the reaction [Cholecalciferol results in decreased cell population proliferation], in HL-60 Cells (PMID 18628207)
- the compound promotes the reaction [Colchicine results in decreased cell population proliferation], in Prostate, Cell Line, Tumor (PMID 27769712)
- the compound promotes the reaction [Dasatinib results in decreased cell population proliferation], in Myeloid Cells, Cell Line, Tumor (PMID 20145167)
- the compound promotes the reaction [Fluorouracil results in decreased cell population proliferation], in Colon, Cell Line, Tumor (PMID 18075305)
- the compound promotes the reaction [Fluorouracil results in decreased cell population proliferation], in Stomach, Cell Line, Tumor (PMID 19764996)
- the compound promotes the reaction [Paclitaxel results in decreased cell population proliferation], in Prostate, Cell Line, Tumor (PMID 27769712)
- the compound promotes the reaction [palbociclib results in decreased cell population proliferation], in Pancreas, Neuroendocrine Cells, Cell Line, Tumor (PMID 22761470)
- the compound promotes the reaction [Resveratrol results in decreased cell population proliferation], in Breast, Cell Line, Tumor (PMID 25448084)
- the compound promotes the reaction [S 1 (combination) results in decreased cell population proliferation] (PMID 19764996)
- the compound results in decreased cell population proliferation, in Mammary Glands, Human, Cell Line, Tumor (PMID 15753396, 19016759, 21233418)
- the compound results in decreased cell population proliferation, in Myeloid Cells, Cell Line, Tumor (PMID 17121904, 19698219)
- the compound results in decreased cell population proliferation, in Prostate, Cell Line, Tumor (PMID 18776922)
- the compound results in decreased cell population proliferation, in Uterus, Muscle, Smooth, Cell Line, Tumor (PMID 21450334)
- the compound results in decreased cell population proliferation, in Aorta, Endothelial Cells, Cells, Cultured (PMID 19815708)
- the compound results in decreased cell population proliferation, in Aorta, Muscle, Smooth, Vascular, Cells, Cultured (PMID 7532117)
- the compound results in decreased cell population proliferation, in T-Lymphocytes (PMID 8419408)
- the compound results in decreased cell population proliferation, in Jurkat Cells (PMID 12565877, 24930440)
- the compound results in decreased cell population proliferation, in Neurons, Cell Line, Tumor (PMID 12569580)
- the compound results in decreased cell population proliferation, in Endothelial Cells, Stem Cells, Cells, Cultured (PMID 16455087)
- the compound results in decreased cell population proliferation, in Umbilical Veins, Endothelial Cells, Cell Line (PMID 16455087)
- the compound results in decreased cell population proliferation, in T-Lymphocytes, Cells, Cultured (PMID 15778701, 16477233, 17962511)
- the compound results in decreased cell population proliferation, in Ovary, Cell Line, Tumor (PMID 20138251)
- the compound results in decreased cell population proliferation, in Keratinocytes, Stem Cells (PMID 9151781)
- the compound results in decreased cell population proliferation, in Endometrium, Cell Line, Tumor (PMID 12939469)
- the compound results in decreased cell population proliferation, in Cell Line, Tumor (PMID 16255777)
- the compound results in decreased cell population proliferation, in Neuroglia, Cell Line, Tumor (PMID 16832347)
- the compound results in decreased cell population proliferation, in Pancreas, Cell Line, Tumor (PMID 17968710, 19917848)
- the compound results in decreased cell population proliferation, in Endometrium, Tumor Cells, Cultured (PMID 20863555)
- the compound results in decreased cell population proliferation, in Hepatocytes, Cell Line, Tumor (PMID 21147110)
- the compound results in decreased cell population proliferation, in B-Lymphocytes (PMID 19005412)
- the compound results in decreased cell population proliferation, in Stomach, Cell Line, Tumor (PMID 19764996)
- the compound results in decreased cell population proliferation (PMID 19764996)
- the compound results in decreased cell population proliferation, in Pancreas, Neuroendocrine Cells, Cell Line, Tumor (PMID 22761470)
- the compound results in decreased cell population proliferation, in Bone and Bones, Cell Line, Tumor (PMID 25307878)
- the compound results in decreased cell population proliferation, in HeLa Cells (PMID 26201060)
- the compound results in decreased cell population proliferation, in Cervix Uteri, Cell Line, Tumor (PMID 26201060)
- the compound results in decreased cell population proliferation, in Blood, Cell Line, Tumor (PMID 24930440)
- the compound results in increased cell population proliferation, in Cell Line, Tumor (PMID 19471118)
- [the compound results in increased susceptibility to U 0126] which results in decreased cell population proliferation, in Uvea, Cell Line, Tumor (PMID 19661225)
- [tanespimycin co-treated with the compound] inhibits the reaction [IGF1 protein results in increased cell population proliferation], in Myeloid Cells, Tumor Cells, Cultured (PMID 17121904)
- [tanespimycin co-treated with the compound] inhibits the reaction [IL6 protein results in increased cell population proliferation], in Myeloid Cells, Tumor Cells, Cultured (PMID 17121904)
- [tanespimycin co-treated with the compound] results in decreased cell population proliferation, in Myeloid Cells, Tumor Cells, Cultured (PMID 17121904)
- [TGFB1 protein modified form co-treated with the compound] results in decreased cell population proliferation, in T-Lymphocytes, Cells, Cultured (PMID 20844194)
- the compound affects cellular component organization, in Bone and Bones, Cell Line, Tumor (PMID 35483669)
- 2,2',4,4'-tetrabromodiphenyl ether promotes the reaction [the compound results in decreased cellular metabolic process], in Hepatocytes, Cell Line, Tumor, Spheroids, Cellular (PMID 38101597)
- 3-methyladenine inhibits the reaction [dorsomorphin promotes the reaction [the compound results in decreased cellular metabolic process]], in U937 Cells (PMID 31900833)
- 3-methyladenine inhibits the reaction [the compound promotes the reaction [dorsomorphin results in decreased cellular metabolic process]], in U937 Cells (PMID 31900833)
- Chloroquine inhibits the reaction [dorsomorphin promotes the reaction [the compound results in decreased cellular metabolic process]], in U937 Cells (PMID 31900833)
- Chloroquine inhibits the reaction [the compound promotes the reaction [dorsomorphin results in decreased cellular metabolic process]], in U937 Cells (PMID 31900833)
- dorsomorphin promotes the reaction [the compound results in decreased cellular metabolic process], in U937 Cells (PMID 31900833)
- the compound inhibits the reaction [Alpha-Amanitin results in decreased cellular metabolic process], in HeLa Cells (PMID 37329965)
- the compound inhibits the reaction [[Cadmium Chloride results in increased abundance of Cadmium] which results in increased cellular metabolic process], in Embryo, Mammalian, Lung, Fibroblasts, Cell Line (PMID 36336208)
- the compound inhibits the reaction [cepharanthine results in decreased cellular metabolic process], in Brain, Cell Line, Tumor (PMID 39500397)
- the compound inhibits the reaction [Sevoflurane results in decreased cellular metabolic process], in Neurons, Cell Line, Tumor (PMID 35472370)
- the compound inhibits the reaction [Silybin results in decreased cellular metabolic process], in Hep G2 Cells (PMID 34053323)
- the compound inhibits the reaction [Silybin results in decreased cellular metabolic process], in Hepatocytes, Cell Line, Tumor (PMID 34053323)
- the compound inhibits the reaction [[sodium arsenite affects cellular metabolic process] which results in increased abundance of Lactic Acid], in Ureter, Epithelial Cells, Cell Line, Transformed (PMID 38977090)
- the compound inhibits the reaction [tris(1,3-dichloro-2-propyl)phosphate results in decreased cellular metabolic process], in Neurons, Cell Line, Tumor (PMID 28025121)
- the compound promotes the reaction [Artesunate results in decreased cellular metabolic process], in Urinary Bladder, Cell Line, Tumor (PMID 33002460)
- the compound promotes the reaction [Curcumin results in decreased cellular metabolic process], in Thyroid Gland, Cell Line, Tumor (PMID 34634291)
- the compound promotes the reaction [dorsomorphin results in decreased cellular metabolic process], in U937 Cells (PMID 31900833)
- the compound promotes the reaction [hydroquinone results in decreased cellular metabolic process], in Spleen, Lymphocytes, Cell Line (PMID 37148176)
- the compound results in decreased cellular metabolic process, in U937 Cells (PMID 31900833)
- the compound results in decreased cellular metabolic process, in Hepatocytes, Cell Line, Tumor, Spheroids, Cellular (PMID 38101597)
- the compound results in increased cellular response to fluid shear stress, in Urinary Bladder, Cell Line, Tumor (PMID 36214828)
- [the compound results in increased cellular response to fluid shear stress] inhibits the reaction [[yoda-1 affects protein import into nucleus] which results in increased import of KLF2 protein], in Urinary Bladder, Cell Line, Tumor (PMID 36214828)
- [the compound results in increased cellular response to fluid shear stress] promotes the reaction [the compound results in decreased wound healing, spreading of cells], in Urinary Bladder, Cell Line, Tumor (PMID 36214828)
- Aspirin inhibits the reaction [the compound results in increased cellular senescence], in Umbilical Veins, Endothelial Cells, Cells, Cultured (PMID 19520256)
- Cilostazol inhibits the reaction [the compound results in increased cellular senescence], in Umbilical Veins, Endothelial Cells, Cells, Cultured (PMID 19520256)
- [Resveratrol co-treated with SIRT1 protein] inhibits the reaction [the compound results in increased cellular senescence], in Umbilical Veins, Endothelial Cells, Cells, Cultured (PMID 19520256)
- the compound inhibits the reaction [Etoposide results in increased cellular senescence], in Fibroblasts, Cell Line (PMID 21212465)
- the compound inhibits the reaction [Etoposide results in increased cellular senescence], in Retinal Pigment Epithelium, Cell Line (PMID 21212465)
- the compound inhibits the reaction [nutlin 3 results in increased cellular senescence], in Mammary Glands, Human, Cell Line, Tumor (PMID 21212465)
- the compound results in decreased cellular senescence, in Fibroblasts, Cells, Cultured (PMID 19478560)
- the compound results in decreased cellular senescence, in Cell Line, Tumor (PMID 19478560)
- the compound results in increased cellular senescence, in Umbilical Veins, Endothelial Cells, Cells, Cultured (PMID 19520256)
- the compound results in increased cellular senescence, in Fibroblasts, Cell Line (PMID 21212465)
- the compound results in increased cellular senescence, in Endothelial Cells, Stem Cells, Cells, Cultured (PMID 16455087)
- the compound inhibits the reaction [INS protein results in increased cholesterol biosynthetic process], in Prostate, Cell Line, Tumor (PMID 25720493)
- the compound inhibits the reaction [[1,3-dichloro-2-propanol affects cholesterol metabolic process] which results in increased abundance of Cholesterol], in Hep G2 Cells (PMID 33581215)
- the compound inhibits the reaction [A2M protein modified form results in increased cholesterol metabolic process], in Prostate, Cell Line, Tumor (PMID 25720493)
- the compound inhibits the reaction [INS1 protein results in increased cholesterol metabolic process], in Prostate, Cell Line, Tumor (PMID 25720493)
- the compound inhibits the reaction [honokiol results in decreased endoplasmic reticulum organization], in Granulocyte Precursor Cells, Cell Line, Tumor, Endoplasmic Reticulum (PMID 33550458)
- the compound inhibits the reaction [sodium arsenite results in increased glucose import], in Ureter, Epithelial Cells, Cell Line, Transformed (PMID 38977090)
- the compound inhibits the reaction [chromium hexavalent ion results in decreased glutathione biosynthetic process], in Kidney Tubules, Proximal, Epithelial Cells, Cell Line (PMID 30236763)
- the compound inhibits the reaction [2,2'-azobis(2-amidinopropane) results in increased glutathione metabolic process], in Skin, Melanocytes, Cell Line, Tumor (PMID 30555576)
- the compound inhibits the reaction [[2,2'-azobis(2-amidinopropane) results in increased glutathione metabolic process] which results in decreased abundance of Glutathione], in Skin, Melanocytes, Cell Line, Tumor (PMID 30555576)
- the compound inhibits the reaction [sodium arsenite affects glycolytic process], in Ureter, Epithelial Cells, Cell Line, Transformed (PMID 38977090)
- the compound results in increased hemoglobin biosynthetic process, in K562 Cells (PMID 29447985)
- the compound inhibits the reaction [1-(4-(furo(2,3-b)quinolin-4-ylamino)phenyl)ethanone results in increased histone H3-K4 trimethylation], in Stomach, Cell Line, Tumor (PMID 33246054)
- the compound promotes the reaction [[Mitoxantrone affects import into cell] which results in decreased uptake of Neutral Red], in Myocytes, Cardiac, Cell Line (PMID 36216988)
- the compound inhibits the reaction [SIRT3 protein promotes the reaction [erastin results in increased iron import into cell]], in HCT116 Cells (PMID 39291655)
- the compound inhibits the reaction [SIRT3 protein promotes the reaction [RSL3 compound results in increased iron import into cell]], in HCT116 Cells (PMID 39291655)
- the compound inhibits the reaction [sulforaphane results in increased iron import into cell], in HCT116 Cells (PMID 39291655)
- the compound inhibits the reaction [A2M protein modified form results in increased lipid biosynthetic process], in Prostate, Cell Line, Tumor (PMID 25720493)
- the compound inhibits the reaction [INS protein results in increased lipid biosynthetic process], in Prostate, Cell Line, Tumor (PMID 25720493)
- the compound results in decreased lipid biosynthetic process, in Hepatocytes, Cell Line, Tumor (PMID 21147110)
- the compound inhibits the reaction [1,3-dichloro-2-propanol results in increased lipid droplet formation], in Hep G2 Cells (PMID 33581215)
- the compound inhibits the reaction [lead acetate results in increased lipid droplet formation], in Hep G2 Cells (PMID 34842334)
- the compound inhibits the reaction [2,2'-azobis(2-amidinopropane) results in increased lipid oxidation], in Skin, Melanocytes, Cell Line, Tumor (PMID 30555576)
- the compound inhibits the reaction [[2,2'-azobis(2-amidinopropane) results in increased lipid oxidation] which results in increased abundance of 4-hydroxy-2-nonenal], in Skin, Melanocytes, Cell Line, Tumor (PMID 30555576)
- the compound inhibits the reaction [[2,2'-azobis(2-amidinopropane) results in increased lipid oxidation] which results in increased abundance of Malondialdehyde], in Skin, Melanocytes, Cell Line, Tumor (PMID 30555576)
- the compound results in decreased lymphocyte activation, in T-Lymphocytes, Cells, Cultured (PMID 16477233)

Compound: Sirolimus (MeSH D020123)
